V-type proton ATPase subunit H (gene ATP6V1H, UniProt O46563, BMDBP00774)

Organism: Bos taurus
Type: enzyme
General function: Involved in binding
Specific function: Subunit of the peripheral V1 complex of vacuolar ATPase. Subunit H activates the ATPase activity of the enzyme and couples ATPase activity to proton flow. Vacuolar ATPase is responsible for acidifying a variety of intracellular compartments in eukaryotic cells, thus providing most of the energy required for transport processes in the vacuolar system. Involved in the endocytosis mediated by clathrin-coated pits, required for the formation of endosomes (By similarity).

Associated metabolites:
Hydrogen